RPL37A (ribosomal protein L37a)
Signalling relations curated in SPIKE. Organism: Homo sapiens.

Member of: Ribosomal proteins (family); 60S ribosomal complex (complex)
Interacts with: PSTPIP1 (Y2H) [PMID 17145710, 17353931]; VHL (Y2H) [PMID 17145710]; MAP3K1 (Y2H) [PMID 14743216, 17145710]; RIF1 (Y2H) [PMID 17145710]; LRIF1 (Y2H) [PMID 16169070]; HLA-B (Y2H) [PMID 17145710]